Pathway: glycolysis
Organism: Shigella boydii serotype 18 (strain CDC 3083-94 / BS512)

Class: Carbohydrate degradation

Sub-pathway: D-glyceraldehyde 3-phosphate and glycerone phosphate from D-glucose
Step 2 of 4: Glucose-6-phosphate isomerase, gene pgi (SbBS512_E4530), UniProt B2TX50, EC 5.3.1.9
  alpha-D-glucose 6-phosphate = beta-D-fructose 6-phosphate [RHEA:11816]
  Location: Cytoplasm
  Evidence for the pathway: by sequence model
Step 3 of 4: ATP-dependent 6-phosphofructokinase isozyme 1, gene pfkA (SbBS512_E4395), UniProt B2TVQ8, EC 2.7.1.11
  beta-D-fructose 6-phosphate + ATP = beta-D-fructose 1,6-bisphosphate + ADP + H(+) [RHEA:16109]
  Cofactors: Mg(2+)
  Regulation: Allosterically activated by ADP and other diphosphonucleosides, and allosterically inhibited by phosphoenolpyruvate.
  Location: Cytoplasm
  Evidence for the pathway: by sequence model

Sub-pathway: D-glyceraldehyde 3-phosphate from glycerone phosphate
Step 1 of 1: Triosephosphate isomerase, gene tpiA (SbBS512_E4399), UniProt B2TVR1, EC 5.3.1.1
  D-glyceraldehyde 3-phosphate = dihydroxyacetone phosphate [RHEA:18585]
  Location: Cytoplasm
  Function: Involved in the gluconeogenesis. Catalyzes stereospecifically the conversion of dihydroxyacetone phosphate (DHAP) to D-glyceraldehyde-3-phosphate (G3P).
  Evidence for the pathway: by sequence model

Sub-pathway: pyruvate from D-glyceraldehyde 3-phosphate
Step 3 of 5: 2,3-bisphosphoglycerate-dependent phosphoglycerate mutase, gene gpmA (SbBS512_E0676), UniProt B2TUY6, EC 5.4.2.11
  (2R)-2-phosphoglycerate = (2R)-3-phosphoglycerate [RHEA:15901]
  Function: Catalyzes the interconversion of 2-phosphoglycerate and 3-phosphoglycerate.
  Evidence for the pathway: by sequence model
Step 3 of 5: Probable phosphoglycerate mutase GpmB, gene gpmB (SbBS512_E4944), UniProt B2TZS8, EC 5.4.2.-
  (2R)-2-phosphoglycerate = (2R)-3-phosphoglycerate [RHEA:15901]
  Evidence for the pathway: by sequence model
Step 4 of 5: Enolase, gene eno (SbBS512_E3094), UniProt B2TZF4, EC 4.2.1.11
  (2R)-2-phosphoglycerate = phosphoenolpyruvate + H2O [RHEA:10164]
  Cofactors: Mg(2+)
  Location: Cytoplasm. Secreted. Cell surface
  Function: Catalyzes the reversible conversion of 2-phosphoglycerate (2-PG) into phosphoenolpyruvate (PEP). It is essential for the degradation of carbohydrates via glycolysis.
  Evidence for the pathway: by sequence model
